Sinensetin suppresses angiogenesis in liver cancer by targeting the VEGF/VEGFR2/AKT signaling pathway
Sinensetin suppresses angiogenesis in liver cancer by targeting the VEGF/VEGFR2/AKT signaling pathway. Xiao Li, et al. Exp Ther Med. 2022 May;23(5):360. PMC9019764, F7

Schematic diagram summarizing the signaling pathway by which SIN inhibits liver cancer angiogenesis. SIN represses VEGF expression by downregulating HIF-1α expression. SIN inhibits VEGF-induced VEGFR2 phosphorylation and sequentially inhibits the levels of p-AKT leading to inhibition of EC proliferation, migration, tube formation and angiogenesis. SIN, sinensetin; VEGF, vascular endothelial growth factor; HIF, hypoxia-inducible factors; VEGFR, vascular endothelial growth factor receptor; EC, endothelial cell; p, phosphorylated.

Possible Homo sapiens genes, matched automatically to the figure's text: EFS, POLR3E, HIF1A, VEGFA, VEGFB, VEGFC, VEGFD, PGF, KDR, PIK3CA, PIK3CB, PIK3CD, PIK3CG, PIK3R3, PIK3R4, PIK3R5, PIK3R6, PIK3R1, PIK3R2, AKT1, AKT2, AKT3
